Caption: Nociceptive stimuli are conducted from the periphery to the dorsal horn of the spinal cord, and then transmitted to the supraspinal regions via the spinothalamic tract (STT, ) and spinoparabrachial tract (SPBT, ). The major descending modulatory control pathway (DMCP, ) is displayed on the right. This pathway crosses the midline at the level of the medulla. Coloured areas indicate the position of synapses, and therefore sites of additional neuronal processing and endocannabinoid signalling, in each pathway. The positions of laminae I–VI in the dorsal horn are indicated by dotted lines, while the black region in the brain represents the lateral ventricles.Thal., thalamus; VMH, ventromedial hypothalamus; PbN, parabrachial nucleus; PAF, primary afferent fibre; PAG, periaqueductal grey matter; RVM, rostroventral medulla; Pyr., pyramidal tract; DRG, dorsal root ganglion.Adapted from ().
Paper: The Cannabinoid System and Pain. Stephen G. Woodhams, et al. Neuropharmacology. ;124:105-120. PMC5785108, F1
Pathway figure: The Cannabinoid System and Pain
